Proposed mechanism for WIN-induced inhibition of prostate LNCaP cells NE differentiation
The cannabinoid WIN 55,212-2 prevents neuroendocrine differentiation of LNCaP prostate cancer cells. C Morell, et al. Prostate Cancer Prostatic Dis. 2016 Sep;19(3):248-257. PMC5411672, Figure 9

Proposed mechanism for WIN-induced inhibition of prostate LNCaP cells NE differentiation. The synthetic cannabinoid agonist WIN 55,212-2 (WIN) preserves the levels of the cannabinoid receptor CB2. This results in inhibition of the PI3K/Akt pathway. Akt signals through two pathways, activation of mTOR and inhibition of AMPK. The inhibition of Akt by the cannabinoid WIN produces inhibition of mTOR and activation of AMPK. Both phenomena cause inhibition of NE differentiation, although mTOR has a minor contribution than AMPK. ACC, acetyl CoA carboxylase; AMPK, AMP-dependent protein kinase; NE, neuroendocrine.
